HHEX: pathway-derived functional interactions
Reactome functional interaction network. Organism: Homo sapiens.

HHEX is acted on by [expression control] GATA2.